MNXR130399: ADP-ribosyl cyclase/cyclic ADP-ribose hydrolase

Reaction: 2',3'-Cyclic NADP + H2O = ADPribose 2',3'-cyclic phosphate + nicotinamide
Not balanced or not checked.
EC numbers: 3.2.2.6 (ADP-ribosyl cyclase/cyclic ADP-ribose hydrolase)

The same reaction in each source database:
- SABIO-RK 11304: H2O + 2',3'-Cyclic NADP = Nicotinamide + ADPribose 2',3'-cyclic phosphate
